# TLR9
Organism: Homo sapiens
Protein name: Toll-like receptor 9

Ligands in cell-cell communication lists:
HRAS (GTPase HRas): listed by Baccin 2019 (via LIANA), CellTalkDB, EMBRACE (via LIANA), LIANA consensus, LRdb, OmniPath ligrecextra, Ramilowski 2015, iTALK; literature supported; PMID 12867418
HMGB1 (High mobility group protein B1): listed by CellTalkDB, LIANA consensus, NicheNet v1, NicheNet v2; predicted; PMID 24267232
HSP90B1 (Endoplasmin): listed by CellTalkDB, LRdb, OmniPath ligrecextra, iTALK; PMID 17275357
MMP9 (Matrix metalloproteinase-9): listed by CellTalkDB, LIANA consensus, NicheNet v2; PMID 23827939
CD14 (Monocyte differentiation antigen CD14): listed by CellTalkDB, LIANA consensus; PMID 21078886
24-Epibrassinolide: listed by MetaLinksDB; metabolite binding; score 360
ADP: listed by MetaLinksDB; metabolite binding; score 934
Adenosine triphosphate: listed by MetaLinksDB; metabolite binding; score 948
Chloroquine: listed by MetaLinksDB; metabolite binding; score 984; metabolite inhibition
Glycerol: listed by MetaLinksDB; metabolite binding; score 318
Hydrogen: listed by MetaLinksDB; metabolite activation; score 900
L-Fucose: listed by MetaLinksDB; metabolite binding; score 510
PG(16:0/18:0): listed by MetaLinksDB; metabolite binding; score 586
Polyethylene glycol: listed by MetaLinksDB; metabolite binding; score 457
Sodium: listed by MetaLinksDB; metabolite binding; score 365